hsa-miR-6855-3p
Mus musculus, miRTarBase

Content: experimentally tested microRNA to target interactions; genes are those of the organism named

Weak evidence from HITS-CLIP聽, PMID 24038734 (5):
- Zfp106 (zinc finger protein 106)
- Map4 (microtubule-associated protein 4)
- Map1b (microtubule-associated protein 1B)
- Cd59a (CD59a antigen)
- Fem1a (fem 1 homolog a)
